# TRAFAC class translation factor GTPase superfamily, Bms1-like GTPase
Organism: Homo sapiens
Source: UniProt family, family

Members (2):
- BMS1, TSR1